A compound

## Properties
  Formula: C12H24O17P2
  Exact mass: 502.0489
  Mol weight: 502.26

## Reactions
  CDP-1L-myo-inositol + 1D-myo-Inositol 3-phosphate <=> CMP + this compound (R09670, EC 2.7.8.34)

## Pathways
  Inositol phosphate metabolism (map00562)
  Metabolic pathways (map01100)

This compound is Bis(1L-myo-inositol)-3,1'-phosphate 1-phosphate.
KEGG compound C19799

## Cross-references
  PubChem: 135626266
  ChEBI: 62574
